Curated chemical-gene interactions, Comparative Toxicogenomics Database
Organism: Homo sapiens

Interactions in context:
- MPO protein promotes the reaction [Phenolsulfonphthalein binds to the compound] (PMID 31288001)

Compound: Halogens (MeSH D006219)
